A glycan

Properties:
- Mass: 3392.1
- Composition: (Gal)4 (GlcNAc)6 (LFuc)1 (Man)3 (Neu5Ac)3

The glycan described above: (Gal)4 (GlcNAc)6 (LFuc)1 (Man)3 (Neu5Ac)3
KEGG glycan G02666

Cross-references:
- CCSD
- GlyTouCan: G88734GE
- JCGGDB: JCGG-STR009651

References:
- Spellman MW et al. Carbohydrate structures of human tissue plasminogen activator expressed in Chinese hamster ovary cells. J Biol Chem 264:14100-11 (1989) PMID:2503511
